A KEGG ortholog group

## Reactions catalysed
[Protein]-N6-(octanoyl)-L-lysine + [Fe-S] cluster scaffold protein carrying a [4Fe-4S]2+ cluster + 2 S-Adenosyl-L-methionine + 2 Reduced [2Fe-2S] ferredoxin + 8 H+ <=> [Protein]-N6-[(R)-dihydrolipoyl]-L-lysine + [Fe-S] cluster scaffold protein + 2 Hydrogen sulfide + 4 Fe2+ + 2 L-Methionine + 2 5'-Deoxyadenosine + 2 Oxidized [2Fe-2S] ferredoxin (R07767)
[Lipoyl-carrier protein E2]-N6-octanoyl-L-lysine + [Fe-S] cluster scaffold protein carrying a [4Fe-4S]2+ cluster + 2 S-Adenosyl-L-methionine + 2 Reduced [2Fe-2S] ferredoxin + 8 H+ <=> Enzyme N6-(dihydrolipoyl)lysine + [Fe-S] cluster scaffold protein + 2 Hydrogen sulfide + 4 Fe2+ + 2 L-Methionine + 2 5'-Deoxyadenosine + 2 Oxidized [2Fe-2S] ferredoxin (R12423)
[Glycine cleavage system H]-N6-octanoyl-L-lysine + [Fe-S] cluster scaffold protein carrying a [4Fe-4S]2+ cluster + 2 S-Adenosyl-L-methionine + 2 Reduced [2Fe-2S] ferredoxin + 8 H+ <=> Dihydrolipoylprotein + [Fe-S] cluster scaffold protein + 2 Hydrogen sulfide + 4 Fe2+ + 2 L-Methionine + 2 5'-Deoxyadenosine + 2 Oxidized [2Fe-2S] ferredoxin (R12424)
Octanoyl-[acp] + 2 Sulfur donor + 2 S-Adenosyl-L-methionine <=> Lipoyl-[acp] + 2 L-Methionine + 2 5'-Deoxyadenosine (R07768)

## Pathways
Lipoic acid metabolism (map00785)
Metabolic pathways (map01100)
Biosynthesis of cofactors (map01240)

## Modules
Lipoic acid biosynthesis, plants and bacteria, octanoyl-ACP => dihydrolipoyl-E2/H (M00881)
Lipoic acid biosynthesis, eukaryotes, octanoyl-ACP => dihydrolipoyl-H (M00882)
Lipoic acid biosynthesis, animals and bacteria, octanoyl-ACP => dihydrolipoyl-H => dihydrolipoyl-E2 (M00883)
Lipoic acid biosynthesis, octanoyl-CoA => dihydrolipoyl-E2 (M00884)

## Diseases
Hyperglycinemia, lactic acidosis, and seizures (H02438)

## Functional classification
Enzymes > 2. Transferases > 2.8  Transferring sulfur-containing groups > 2.8.1  Sulfurtransferases > 2.8.1.8  this ortholog

The ortholog described above: lipoyl synthase
KEGG ortholog K03644
Symbol: lipA, LIAS, LIP1, LIP5
EC: 2.8.1.8

## Genes in model organisms
Homo sapiens (human): LIAS
Mus musculus (house mouse): Lias
Drosophila melanogaster (fruit fly): Las
Caenorhabditis elegans (nematode): lias-1
Saccharomyces cerevisiae (budding yeast): LIP5
Arabidopsis thaliana (thale cress): LIP1, AT5G08415
Escherichia coli K-12 MG1655: lipA
Bacillus subtilis subsp. subtilis 168: lipA
Rattus norvegicus (rat): Lias
Danio rerio (zebrafish): lias
Schizosaccharomyces pombe (fission yeast): lip5
Oryza sativa japonica (Japanese rice): LIP1P-1, Lip-syn, B1155G07.1
Mycobacterium tuberculosis H37Rv: lipA
Pseudomonas aeruginosa PAO1: lis
Synechocystis sp. PCC 6803: lipA

## Cross-references
COG: COG0320
GO: 0016992

## References
Vanden Boom TJ et al. Lipoic acid metabolism in Escherichia coli: isolation of null mutants defective in lipoic acid biosynthesis, molecular cloning and characterization of the E. coli lip locus, and identification of the lipoylated protein of the glycine cleavage system. J Bacteriol 173:6411-20 (1991) PMID:1655709
Mayr JA et al. Lipoic acid synthetase deficiency causes neonatal-onset epilepsy, defective mitochondrial energy metabolism, and glycine elevation. Am J Hum Genet 89:792-7 (2011) doi:10.1016/j.ajhg.2011.11.011
Yasuno R and Wada H. Biosynthesis of lipoic acid in Arabidopsis: cloning and characterization of the cDNA for lipoic acid synthase. Plant Physiol 118:935-43 (1998) PMID:9808738 [A.thaliana]
Yasuno R and Wada H. The biosynthetic pathway for lipoic acid is present in plastids and mitochondria in Arabidopsis thaliana. FEBS Lett 517:110-4 (2002) PMID:12062419 [A.thaliana]
Sulo P and Martin NC. Isolation and characterization of LIP5. A lipoate biosynthetic locus of Saccharomyces cerevisiae. J Biol Chem 268:17634-9 (1993) PMID:8349643
